Global gene profiling of aging lungs in Atp8b1 mutant mice
Global gene profiling of aging lungs in Atp8b1 mutant mice. Ramani Soundararajan, et al. Aging (Albany NY). 2016 Sep;8(9):2232-2250. PMC5076460, F5

The transcripts Atp2b1 and Atp2b2 encoding ATP2B1 and ATP2B2 that play an important role in calcium signaling were decreased in Atp8b1 mutant lung in age-dependent manner.

Possible Homo sapiens genes, matched automatically to the figure's text: ATP2B1, MB, ATP2B2
